MNXR198929: dihydroneopterin aldolase

Reaction: 7,8-dihydromonapterin (MNXM1372630) = 6-hydroxymethyl-7,8-dihydropterin (MNXM728662) + glycolaldehyde (MNXM734590)
Mass and charge balanced.
EC numbers: 4.1.2.25 (dihydroneopterin aldolase)

The same reaction in each source database:
- MetaCyc RXN-10857: 7,8-dihydromonapterin => glycolaldehyde + 6-(hydroxymethyl)-7,8-dihydropterin
- SABIO-RK 15712: 7,8-Dihydromonapterin = Glycolaldehyde + 2-Amino-4-hydroxy-6-hydroxymethyl-7,8-dihydropteridine
